# Glycerophosphoryl diester phosphodiesterase (glpQ, PA0347); also called Glycerophosphodiester phosphodiesterase

Organism: Pseudomonas aeruginosa PAO1
Location: Periplasm
General function: Involved in glycerophosphodiester phosphodiesterase activity
Specific function: Glycerophosphoryl diester phosphodiesterase hydrolyzes deacylated phospholipids to G3P and the corresponding alcohols

## Reactions
Glycerophosphodiester + Water <=> Alcohol + Glycerol 3-phosphate
a glycerophosphodiester + Water => Hydrogen ion + Alcohol + Glycerol 3-phosphate
A glycerophosphodiester + Water => an alcohol + Glycerol 3-phosphate

## Metabolites
glycerophosphoserine; Benzyl alcohol; Choline; Ethanolamine; Glycerol; Glycerol 3-phosphate; Glycerophosphocholine; Glycerophosphoglycerol; Glycerylphosphorylethanolamine; Hydrogen ion; Inositol; L-Serine; Sn-Glycero-3-phospho-1-inositol; sn-glycero-3-phosphocholine; sn-glycero-3-phosphoethanolamine; Water

## Gene Ontology
Function: catalytic activity; glycerophosphodiester phosphodiesterase activity; hydrolase activity; hydrolase activity, acting on ester bonds; phosphoric diester hydrolase activity; phosphoric ester hydrolase activity
Process: alcohol metabolic process; alditol metabolic process; glycerol metabolic process; lipid metabolic process; metabolic process; polyol metabolic process; primary metabolic process; small molecule metabolic process